Regulated entity: P-TEFb
Type: complex
Organism: Homo sapiens
Identifier: SIGNOR-C238
Members: CCNT1, CDK9

Curated causal relations that act on it:
AFF2 (AF4/FMR2 family member 2) up-regulates the activity of P-TEFb (complex) by binding.
  Evidence (PMID 17135274; Homo sapiens): Af4 associates with P-TEFb and stimulates its kinase activity. P-TEFb also phosphorylates AF4 which down-regulates its transactivation activity, providing a negative feedback mechanism for the control of P-TEFb elongation activity

BRD4 (Bromodomain-containing protein 4) up-regulates the activity of P-TEFb (complex) by binding.
  Evidence (PMID 16109377; Homo sapiens): Binding of Brd4 to Core P-TEFb Is Essential for Transcription.

RBM7 (RNA-binding protein 7) up-regulates the activity of P-TEFb (complex) by relocalization.
  Evidence (PMID 30824372; Homo sapiens, HEK-293 cell): Here, we show that following genotoxic stress, the RNA-binding motif protein 7 (RBM7) stimulates RNA polymerase II (Pol II) transcription and promotes cell viability by activating the positive transcription elongation factor b (P-TEFb) via its release from the inhibitory 7SK small nuclear ribonucleoprotein (7SK snRNP). these findings establish that RBM7 binds 7SK snRNP and that genotoxic stress activates P-TEFb by relocating it from 7SK snRNP to the CTD of Pol II.

HEXIM1 (Protein HEXIM1) down-regulates the activity of P-TEFb (complex) by binding.
  Evidence (PMID 18371977; Homo sapiens): Studies show that more than half of P-TEFb in cells is associated with HEXIM1, which results in the inactivation of P-TEFb. The mislocalization of HEXIM1 and the increased P-TEFb-dependent transcription caused by NPMc+ suggests that the misregulated activity of PTEFb may contribute to the tumorigenesis of NPMc+ AML.

LARP7 (La-related protein 7) down-regulates the activity of P-TEFb (complex) by binding.
  Evidence (PMID 30824372; Homo sapiens, HeLa cell): To investigate whether LARP7 is part of the known 7SK RNP implicated in the regulation of transcription, co‐immunoprecipitation studies were performed using the nuclear extracts of HeLa cells (Fig 3A, lanes 1–4). Antibodies against LARP7, CDK9 and HEXIM1 efficiently precipitated 7SK RNA, whereas no RNA was found in the control (Fig 3A, lower panel, lanes 1–4). Interestingly, HEXIM1, CDK9, CYCT1 and LARP7 were present in all immunopurifications, as determined by mass spectrometry of silver‐stained gels (Fig 3A; data not shown) and western blotting. In conclusion, these experiments show that LARP7 negatively regulates not only viral but also cellular POLII class genes through the 7SK P‐TEFb system.

MEPCE (7SK snRNA methylphosphate capping enzyme) down-regulates the activity of P-TEFb (complex) by binding.
  Evidence (PMID 32048991; Mus musculus, MEF cell): JMJD6 cleaves MePCE. we propose that JMJD6 is the cognate protease of MePCE and cleaves at the R171 site within MePCE. Experiments using purified JMJD6 showed that it could make a cut in an enzyme called MePCE, which belongs to the group of proteins that hold P-TEFb in its inactive form. The levels of activated Pol II were lower in cells without JMJD6 and higher in those without MePCE. Together, the results suggest that JMJD6 cuts MePCE to release P-TEFb, which then activates Pol II.

CCNT1 (Cyclin-T1) is a component of P-TEFb (complex).
  Evidence (PMID 34955012; in vitro): Cyclin-dependent-kinases (CDKs) are members of the serine/threonine kinase family and are highly regulated by cyclins, a family of regulatory subunits that bind to CDKs. CDK9 represents one of the most studied examples of these transcriptional CDKs. CDK9 forms a heterodimeric complex with its regulatory subunit cyclins T1, T2 and K to form the positive transcription elongation factor b (P-TEFb).

CDK9 (Cyclin-dependent kinase 9) is a component of P-TEFb (complex).
  Evidence (PMID 34955012; in vitro): Cyclin-dependent-kinases (CDKs) are members of the serine/threonine kinase family and are highly regulated by cyclins, a family of regulatory subunits that bind to CDKs. CDK9 represents one of the most studied examples of these transcriptional CDKs. CDK9 forms a heterodimeric complex with its regulatory subunit cyclins T1, T2 and K to form the positive transcription elongation factor b (P-TEFb).